Curated chemical-gene interactions, Comparative Toxicogenomics Database
Organism: Cricetulus griseus

Interactions in context:
- [CBR3 protein results in increased oxidation of Dinoprost] which results in increased chemical synthesis of the compound (PMID 18983989)
- [CHCR1 protein results in increased oxidation of Dinoprost] which results in increased chemical synthesis of the compound (PMID 18983989)
- [CHCR2 protein results in increased oxidation of Dinoprost] which results in increased chemical synthesis of the compound (PMID 18983989)

Compound: 15-ketoprostaglandin F2alpha (MeSH C026528)
